tRNA(cytosine(8)) deaminase
Rhea reaction RHEA:50964

Enzyme classification: EC 3.5.4.35, tRNA(cytosine(8)) deaminase
Equation: cytidine(8) in tRNA + H2O + H(+) = uridine(8) in tRNA + NH4(+)
Left side:
- cytidine(8) in tRNA: GENERIC:12853; reactive part CMP residue (CHEBI:82748, position 8)
- H2O [water]: CHEBI:15377; formula H2O, charge 0; SMILES O
- H(+) [hydron]: CHEBI:15378; formula H, charge 1; SMILES [H+]
Right side:
- uridine(8) in tRNA: GENERIC:12854; reactive part UMP residue (CHEBI:65315, position 8)
- NH4(+) [ammonium]: CHEBI:28938; formula H4N, charge 1; SMILES [NH4+]
Reaction SMILES (left to right): *O[C@H]1[C@@H](O)[C@H](N2C=CC(N)=NC2=O)O[C@@H]1COP(*)(=O)[O-].[H]O[H].[H+]>>*O[C@H]1[C@@H](O)[C@H](N2C=CC(=O)NC2=O)O[C@@H]1COP(*)(=O)[O-].[H][N+]([H])([H])[H]
Status: approved, chemically balanced.
Cross-references: MetaCyc RXN-13995

Enzymes curated in Swiss-Prot (1 proteins, 1 organisms):
- Methanopyrus kandleri (strain AV19 / DSM 6324 / JCM 9639 / NBRC 100938): MK0935, tRNA(cytosine(8)) deaminase (Q8TWU6; experimental; PMID:19407206)

Literature: PMID:19407206
